Candidate Homo sapiens genes, from OCR of the figure and alias matching: IL1B, IFNG, IL1R1, TRAF2, TRADD, MYD88, FADD, STAT1

Caption: Cytokine intracellular signaling pathways. Cytokines bind to transmembrane allosterically regulated proteins. Upon ligand binding, the intracellular signaling pathways that are activated correlate to their ability to alter behavior. Three classic proinflammatory cytokines – TNFα, IL-1β and IL-6 – activate cascades leading to NF-κB and MAPK (p38 and JNK) activation. The MAPK cascade is enhanced by parallel signaling pathways that produce ceramide. In contrast, IFNγ, IFNα/β and IL-6 signal primarily through the JAK/STAT pathway. The NF-κB, MAPK and JAK/STAT pathways are considered proinflammatory, inducing a feed-forward cytokine inflammatory response. The ceramide-generating and MAPK pathways have distinct enhancing and inhibitory effects on neuron excitation.
Paper: Immune–neural connections: how the immune system’s response to infectious agents influences behavior. Robert H. McCusker, et al. J Exp Biol. 2013 Jan 1;216(1):84-98. PMC3515033, Fig. 5
Pathway figure: Cytokine intracellular signaling pathways
